Organism: Homo sapiens

Regulation collected from pathway and interaction resources:
- PARP9 (Protein mono-ADP-ribosyltransferase PARP9) represses transcription of [this gene product] [GOA; PMID 27796300]
- STAT1 (Signal transducer and activator of transcription 1-alpha/beta) regulates transcription of [this gene product] [ARACNe-GTEx, HOCOMOCO, JASPAR, ORegAnno, PAZAR, ReMap, DoRothEA confidence A; PMID 22951020]
- hsa-miR-4796-5p targets the mRNA of [this gene product] [miRTarBase; PMID 37460775]

Intercellular roles and location: intracellular

Target: PARP14
Identifier: Q460N5
Protein name: Protein mono-ADP-ribosyltransferase PARP14